MNXR133803: hexokinase

Reaction: 1,5-Anhydro-D-mannitol 6-phosphate (MNXM165435) + ADP (MNXM40333) = 1,5-anhydro-D-mannitol (MNXM3777) + ATP (MNXM3)
Not balanced or not checked.
Compounds:
- 1,5-Anhydro-D-mannitol 6-phosphate (MNXM165435; sabiorkM:23409)
- ADP (MNXM40333; chebi:456216), C10H12N5O10P2, charge -3, SMILES NC1=NC=NC2=C1N=CN2[C@@H]1O[C@H](COP(=O)([O-])OP(=O)([O-])[O-])[C@@H](O)[C@H]1O
- 1,5-anhydro-D-mannitol (MNXM3777; chebi:49182), C6H12O5, charge 0, SMILES OC[C@H]1OC[C@@H](O)[C@@H](O)[C@@H]1O
- ATP (MNXM3; chebi:30616), C10H12N5O13P3, charge -4, SMILES NC1=NC=NC2=C1N=CN2[C@@H]1O[C@H](COP(=O)([O-])OP(=O)([O-])OP(=O)([O-])[O-])[C@@H](O)[C@H]1O
EC numbers: 2.7.1.1 (hexokinase)

The same reaction in each source database:
- SABIO-RK 9564: ATP + 1,5-Anhydro-D-mannitol = ADP + 1,5-Anhydro-D-mannitol 6-phosphate
